UCKL1 (Homo sapiens): relations recorded in HumanCyc
Pathway Commons derived these pairs by rule from the database's reactions. Any PMIDs belong to those reactions, and may not test the pair.

UCKL1 catalyses a step that follows the step catalysed by CANT1; DPAGT1; ENTPD1 [PMID 8955160]; NMNAT1 [PMID 11027696]; NMNAT2 [PMID 12359228]; NMNAT3 [PMID 17402747]; NUDT14; UMPS [PMID 2767686, 3279416, 6574608, 6893554, 9042911].
UCKL1 catalyses a step that precedes the step catalysed by APRT [PMID 7056730]; CMPK1 [PMID 11912132]; CMPK2; DPYD [PMID 14705962]; HPRT1 [PMID 6093778, 9132023]; NAMPT [PMID 16783377]; NAPRT; PPAT [PMID 8106516]; PUS3; PUS7; QPRT [PMID 17868694]; TRUB1; UMPS.
UCKL1 controls consumption of diphosphoric acid; uridine 5'-monophosphate(2-).
UCKL1 controls production of 5-O-phosphonato-alpha-D-ribofuranosyl diphosphate(5-); uracil.